Kinetic measurements of one enzymatic reaction
Homo sapiens: aldehyde reductase (EC 1.1.1.21).
  forward direction; rate law Sequential ordered Bi Bi; recombinant; pH 7, 25 °C; Km(Phenylglyoxal) 4e-06 M, concentration(NADPH) 0.0001 M, kcat/Km(Phenylglyoxal) 2.5e+05 M^-1 s^-1, kcat 1 s^-1

Reaction: Phenylglyoxal + NADPH <-> NADP+ + 2-Hydroxyacetophenone (SABIO-RK)